Possible Homo sapiens genes, matched automatically to the figure's text: VCAM1, ICAM1, SP1, SMAD2, HDAC2, EZH2, DEPTOR, NLRP3, MTOR, ASH2L, ADAM17, KDM6A, KLF5, STAT1, SFRP1, CTNNB1, CCR2, SENP6, NOTCH1, H3-4, EDN1

Caption: Histone modification reprogramming drives core pathological processes in diabetic nephropathy. (A) Inflammatory axis. Persistent hyperglycemia (high glucose) and related metabolic stress reshape chromatin states in renal resident cells (tubular epithelial cells, mesangial cells) and infiltrating immune cells by dysregulating histone-modifying enzymes. Increased HAT activity elevates activating histone acetylation at inflammatory loci; for example, PCAF promotes transcription of adhesion molecules and chemokines by increasing local activating acetylation and promoter occupancy. In parallel, HDAC6 upregulation promotes inflammatory injury and pyroptosis, in part via NLRP3 inflammasome activation. Histone methylation reprogramming further amplifies inflammation: SET7/9 deposits activating H3K4me1/me2 to facilitate NF-κB pathway activation and inflammatory gene expression, while KDM6A removes repressive H3K27me3 at pro-inflammatory gene promoters, derepressing transcription and sustaining inflammation. (B) Fibrotic axis. High glucose cooperates with the TGF-β1/Smad signaling pathway to recruit chromatin modifiers and drive a pro-fibrotic transcriptional program. p300/CBP-mediated histone acetylation increases chromatin accessibility at profibrotic genes (e.g., PAI-1, p21), promoting assembly of transcriptional complexes and extracellular matrix (ECM) accumulation. Beyond canonical PTMs, metabolic reprogramming–driven lactate accumulation induces histone lactylation, which activates downstream transcriptional regulators (e.g., KLF5) and represses epithelial markers, thereby accelerating epithelial–mesenchymal transition and fibrosis progression. C Podocyte injury and multicellular epigenetic crosstalk. In podocytes, diabetic cues establish persistent epigenetic memory that alters expression of key functional genes and injury pathways. Dysregulated HDACs and methylation programs (e.g., EZH2-H3K27me3; H3K4me3-associated regulation involving DACH1/PTIP) shift the balance from protective to injurious transcriptional states, contributing to cytoskeletal dysfunction, podocyte loss, and proteinuria. Histone modifications also mediate pathogenic podocyte-endothelial communication: high glucose–stimulated podocytes release CCL2 to activate CCR2 on glomerular endothelial cells, triggering p38 MAPK/MSK1/2-dependent H3S10 phosphorylation (H3S10ph) and VCAM-1 upregulation, thereby amplifying endothelial dysfunction and disrupting the glomerular filtration barrier. PCAF p300/CBP-associated factor, ICAM-1 intercellular adhesion molecule 1, VCAM-1 vascular cell adhesion molecule 1, MCP-1 monocyte chemoattractant protein-1, HDAC histone deacetylase, NLRP3 NOD-, LRR- and pyrin domain-containing protein 3, KDM6A lysine demethylase 6 A, CitH3 citrullinated histone H3, NETs neutrophil extracellular traps, TGF-β transforming growth factor-beta, CBP CREB-binding protein, Smad2/3 Mothers against decapentaplegic homolog 2/3, PAI-1 plasminogen activator inhibitor-1, EZH2 enhancer of zeste homolog 2, Deptor DEP domain-containing mTOR-interacting protein, mTOR mechanistic target of rapamycin, ASH2L ASH2 like histone lysine methyltransferase complex subunit, HIPK2 homeodomain-interacting protein kinase 2, ADAM12 A disintegrin and metalloproteinase 12, Notch1 Neurogenic locus notch homolog protein 1, SUV39H1 suppressor of variegation 3–9 homolog 1, KLF5 Krüppel-like factor 5, ECM extracellular matrix, STAT1 signal transducer and activator of transcription 1, CaN calcineurin, SFRO-1 secreted frizzled-related protein 1, CCL2 C-C motif chemokine ligand 2, CCR2 C-C motif chemokine receptor 2, MAPK mitogen-activated protein kinase, MSK1/2 mitogen- and stress-activated kinase 1/2, SENP6 sentrin/SUMO-specific protease 6, EDN1 Endothelin-1
Paper: Beyond hyperglycemia: histone modification-mediated epigenetic dysregulation in diabetic retinopathy and nephropathy. Minxuan Tang, et al. Diabetol Metab Syndr. 2026;18(NA). PMC13032366, F3
Pathway figure: Histone modification reprogramming drives core pathological processes in diabetic nephropathy
